# High-throughput cluster 213
Organism: Saccharomyces cerevisiae S288C
Source: YHTP2008, clusters from affinity purification and mass spectrometry

Subunits:
LEU4
LEU9